Reaction: UDP + G00162 = UDP-N-acetyl-alpha-D-glucosamine + G00157
Not balanced or not checked.
Compounds:
- UDP (MNXM1102128; chebi:58223), C9H11N2O12P2, charge -3, SMILES O=C1C=CN([C@@H]2O[C@H](COP(=O)([O-])OP(=O)([O-])[O-])[C@@H](O)[C@H]2O)C(=O)N1
- G00162 (MNXM512185; seedM:cpd30052)
- UDP-N-acetyl-alpha-D-glucosamine (MNXM1104529; chebi:57705), C17H25N3O17P2, charge -2, SMILES CC(=O)N[C@H]1[C@@H](OP(=O)([O-])OP(=O)([O-])OC[C@H]2O[C@@H](N3C=CC(=O)NC3=O)[C@H](O)[C@@H]2O)O[C@H](CO)[C@@H](O)[C@@H]1O
- G00157 (MNXM512184; seedM:cpd30051)

The same reaction in each source database:
- ModelSEED: UDP-N-acetylglucosamine + G00157 = UDP + G00162

Names: exostosin-like glycosyltransferase  [SP:A8IKC6_CHLRE]; R_R05930_c; exostosin-like glycosyltransferase [SP:A8IKC6_CHLRE]

Source identifiers: ModelSEED rxn34313
MetaNetX MNXR180632
